Caption: CRISPRi efficiently represses pyk transcription, increasing l-glutamate production. (a) Central metabolic pathway. The notation in red represents the reduced transcription of pgi due to CRISPRi-mediated repression. (b) Gene and sequences targeted by dCas9. (c) Amino acid titers (g/L) of the control and test strains (N = 9 per strain) were determined upon glucose depletion. The error bars represent the standard deviation of samples. *p ≤ 0.05, **p ≤ 0.01 and ***p ≤ 0.001.
Paper: Corynebacterium glutamicum Metabolic Engineering with CRISPR Interference (CRISPRi). Sara Cleto, et al. ACS Synth Biol. 2016 May 20;5(5):375-385. PMC4877668, Figure 3
Pathway figure: CRISPRi efficiently represses pyk transcription, increasing l-glutamate production
